RELA: pathway-derived functional interactions
Reactome functional interaction network. Organism: Homo sapiens.

- RELA acts on [activation, expression control, inhibition, same complex, shared input] PPARA.
- RELA acts on [activation, expression control, inhibition] CD40LG.
- RELA acts on [activation, expression control] CASP8.
- RELA acts on [activation, inhibition, same complex, shared input] NR3C1.
- RELA acts on [activation] BCL2A1, CASP1, POU2F2.
- RELA acts on [expression control, same complex, shared input] BCL3, HDAC2.
- RELA acts on [expression control] A2M, AKR1B1, AKT1, APOC3, AR, AREG, BCL2, BCL2L1, BIRC2, BIRC3, BRCA2, CCL2, CCL20, CCL3, CCL5, CCND1, CCR5, CFTR, COL1A1, CSF2, CSF3, CSRP1, CTSB, CXCL1, CXCL11, CXCL8, CXCR5, EBI3, EGFR, ELF3, F3, FN1, GSTP1, HDAC1, ICAM1, IFNB1, IL2, IL2RA, IL4, IL6, IRF4, MEFV, MMP14, MMP3, MMP9, MYC, NOL3, NOS2, NR4A1, PCK2, PIGR, PTX3, S100A6, SAA2, SELE, SFTPA2, TNFRSF10A, TNFRSF10B, TRIB3, TWF2, VCAM1, WT1.
- RELA acts on and is acted on by [activation, expression control, same complex, shared input] RELB.
- RELA acts on and is acted on by [activation, expression control, same reaction] IL1B, TNF.
- RELA acts on and is acted on by [activation, expression control] IL12B.
- RELA acts on and is acted on by [activation, same reaction] MAPK3.
- RELA acts on and is acted on by [activation] IL18.
- RELA acts on and is acted on by [expression control] PPARD, TP53.
- RELA acts on and is inhibited (-) by [activation, expression control, inhibition, same complex, shared input] NFKBIA.
- RELA acts on and is inhibited (-) by [activation, inhibition, same complex, shared input] NFKBIB.
- RELA acts on and is inhibited (-) by [activation, inhibition] EHMT1, EHMT2, VENTX.
- RELA inhibits (-) and is acted on by [activation, expression control, inhibition, same complex] NFKB2.
- RELA inhibits (-) and is acted on by [activation, inhibition, same complex, shared input] CEBPB, CREBBP.
- RELA inhibits (-) and is acted on by [activation, inhibition] ADIRF, CEBPA, CEBPD, CITED2, EBF1, KLF5, MED1, NR0B2, NR2F1, PPARGC1A, RXRA, SRA1, SREBF1, SREBF2, TP73, ZNF467, ZNF638.
- RELA is acted on by [activation, catalysis, same complex, shared input] BTRC, TRAF6.
- RELA is acted on by [activation, catalysis, same reaction] IKBKB.
- RELA is acted on by [activation, catalysis] CHUK, IKBKG, SQSTM1.
- RELA is acted on by [activation, same complex, shared input] EP300.
- RELA is acted on by [activation, shared input] HDAC3, PIK3CA, PIK3R1.
- RELA is acted on by [activation] AGER, ANGPT1, APP, C4BPA, DHX9, ERC1, GNA11, GNAQ, HMGB1, IL12RB1, IL18R1, IL18RAP, IL1R1, IL1RAP, IL23A, IL23R, JAK2, LCK, LPAR1, LPAR2, LPAR3, MAP3K1, MAPK1, MAPK14, MTOR, MYD88, PRKCA, PRKCB, PRKCD, PRKCI, PTK2, RAN, RIPK1, S100A12, S100B, SAA1, SRC, STAT4, SYK, TEK, TNFRSF1A, TNIP2, TRADD, TRAF1, TRAF2, TYK2, XPO1.
- RELA is acted on by [catalysis, same complex, shared input] CUL1, FBXW11, NGFR, PRKACA, PRKACB, PRKACG, RBX1, SKP1.
- RELA is acted on by [catalysis] ADRM1, IRAK1, NGF, PIAS3, PSMA1, PSMA2, PSMA3, PSMA4, PSMA5, PSMA6, PSMA7, PSMB1, PSMB2, PSMB3, PSMB4, PSMB5, PSMB6, PSMB7, PSMC1, PSMC2, PSMC3, PSMC4, PSMC5, PSMC6, PSMD1, PSMD11, PSMD12, PSMD13, PSMD14, PSMD2, PSMD3, PSMD6, PSMD7, PSMD8, RPS6KA5, SEM1, SETD6.
- RELA is acted on by [expression control] EGR1, SP1.
- RELA is functionally linked, without direction, to [activation, inhibition] CD40, PRKCZ.
- RELA is functionally linked, without direction, to [predicted, same complex, same reaction, shared input] JUN.
- RELA is functionally linked, without direction, to [predicted, same complex, shared input] NCOA3.
- RELA is functionally linked, without direction, to [same complex, same reaction] ACTB.
- RELA is functionally linked, without direction, to [same complex, shared input] ARID1A, ARRB2, ATF2, GTF2A1, GTF2B, GTF3A, IRF-1, IRF2, IRF3, IRF7, KAT2B, NFKB1, POLR2, RPS27A, SMARCC2, UBA52, UBB, UBC.
- RELA is functionally linked, without direction, to [same complex] NFKBIE.
- RELA is functionally linked, without direction, to [same reaction, shared input] UBE2D1.
- RELA is functionally linked, without direction, to [same reaction] ANAPC1, ANAPC10, ANAPC11, ANAPC15, ANAPC16, ANAPC2, ANAPC4, ANAPC5, ANAPC7, CDC16, CDC23, CDC26, CDC27, ELK1, FOS, FZR1, NR2F2, SMAD4, STAT3, TGFB1, UBE2C, UBE2E1, UBE2S.
- RELA is functionally linked, without direction, to [shared input] PLAU, SUMO3, UBE2D2, UBE2I.
- RELA is inhibited by (-) [inhibition] NKIRAS1, NKIRAS2, PAWR, TDP2.